# Tetranectin (gene CLEC3B, UniProt Q2KIS7, BMDBP02061)

Organism: Bos taurus
Type: enzyme
General function: Involved in sugar binding
Specific function: Tetranectin binds to plasminogen and to isolated kringle 4. May be involved in the packaging of molecules destined for exocytosis (By similarity).

## Associated metabolites
Sucrose